# Gstp1
Organism: Mus musculus
Protein name: Glutathione S-transferase P 1

Receptors in cell-cell communication lists:
- Traf2 (TNF receptor-associated factor 2): listed by Cain 2020, LIANA mouse consensus, OmniPath ligrecextra; stimulation; PMID 16636664, 25241761, 17145710, 24457959
- Egfr (Epidermal growth factor receptor): listed by LIANA mouse consensus